MNXR183652: 5-formyltetrahydrofolate cyclo-ligase

Reaction: N5-Formyl-THF-Glu-N (MNXM1101086) + ATP (MNXM3) = a 5,10-methenyltetrahydrofolate (MNXM1101127) + ADP (MNXM40333) + phosphate (MNXM9)
Not balanced or not checked.
EC numbers: 6.3.3.2 (5-formyltetrahydrofolate cyclo-ligase)

The same reaction in each source database:
- ModelSEED rxn40763: ATP + N5-Formyl-THF-Glu-N = ADP + Phosphate + 5-10-METHENYL-THF-GLU-N
